Organism: Pseudomonas aeruginosa PAO1
General function: metabolic process
Specific function: phosphopantetheine binding, catalytic activity

## Gene Ontology
Function: phosphopantetheine binding; catalytic activity
Process: metabolic process

Protein: probable non-ribosomal peptide synthetase (PA2402)